ITGB8: pathway-derived functional interactions
Reactome functional interaction network. Organism: Homo sapiens.

- ITGB8 acts on [catalysis, same complex] FYN.
- ITGB8 is acted on by [catalysis, same complex, shared input] PTK2, PTK2B.
- ITGB8 is functionally linked, without direction, to [same complex, shared input] ACTB, ACTBL2, ACTG1, ACTN1, ACTN2, ACTN4, CAV1, COL10A1, COL11A1, COL11A2, COL12A1, COL13A1, COL14A1, COL15A1, COL16A1, COL17A1, COL1A1, COL1A2, COL20A1, COL27A1, COL2A1, COL3A1, COL4A1, COL4A2, COL4A3, COL4A4, COL4A5, COL4A6, COL5A1, COL5A2, COL5A3, COL6A1, COL6A2, COL6A3, COL8A1, COL8A2, COL9A1, COL9A2, COL9A3, FLNA, FLNB, FN1, LAMA1, LAMA2, LAMA3, LAMA4, LAMA5, LAMB1, LAMB2, LAMB3, LAMB4, LAMC1, LAMC2, LAMC3, LTBP1, NTN4, TGFB1, TGFB3, TGFBR1, VCL, VTN.
- ITGB8 is functionally linked, without direction, to [same complex] DMBT1, ITGA1, ITGA10, ITGA11, ITGA2, ITGA2B, ITGA3, ITGA4, ITGA5, ITGA6, ITGA7, ITGA8, ITGA9, ITGAD, ITGAE, ITGAL, ITGAM, ITGAV, ITGAX.
- ITGB8 is functionally linked, without direction, to [shared input] LIMS1, PARVA, PARVB.